MNXR202185: reaction in the MetaNetX namespace

Reaction: holo-[ACP] + a (2E)-2-fatty-enoyl-AMP = a (2E)-enoyl-[ACP] + AMP
Not balanced or not checked.
Compounds:
- holo-[ACP] (MNXM1091285; rheaG:9685)
- a (2E)-2-fatty-enoyl-AMP (MNXM1561232; chebi:194106), C13H14N5O8P*, charge -1, SMILES [*]/C=C/C(=O)OP(=O)([O-])OC[C@H]1O[C@@H](N2C=NC3=C2N=CN=C3N)[C@H](O)[C@@H]1O
- a (2E)-enoyl-[ACP] (MNXM1091336; rheaG:9925)
- AMP (MNXM728294; chebi:456215), C10H12N5O7P, charge -2, SMILES NC1=NC=NC2=C1N=CN2[C@@H]1O[C@H](COP(=O)([O-])[O-])[C@@H](O)[C@H]1O

The same reaction in each source database:
- Rhea 74919: a (2E)-2-fatty-enoyl-AMP + holo-[ACP] = a (2E)-enoyl-[ACP] + AMP + H(+)
